Relations of Homo sapiens PTPRT in PhosphoSitePlus, through Pathway Commons

PTPRT has its phosphorylation controlled by FYN [PMID 19816407].